Organism: Mammalia
Source: CORUM
Cell line: COS-7 cells
Purification: coimmunoprecipitation; mass spectrometry studies of complexes
Reference: PMID 23576762

Subunits (3):
- CUL3: Cullin-3
- KLHL3: Uncharacterized protein
- WNK1: Uncharacterized protein

Complex: Ubiquitin E3 ligase (CUL3, KLHL3, WNK1)
KLHL3 normally binds to WNK1 and WNK4, members of WNK (with no lysine) kinase family that have been found mutated in Pseudohypoaldosteronism type II (PHAII). CUL3 is a scaffold protein that assembles a complex that targets specific proteins for ubiquitination.
Synonyms: KLHL3-CUL3-WNK1 complex
Functions: ubiquitin-dependent protein catabolic process; cullin-RING ubiquitin ligase complex
Disease: Pseudohypoaldosteronism type II (PHAII) is a rare Mendelian syndrome featuring hypertension and hyperkalemia resulting from constitutive renal salt reabsorption and impaired K(+) secretion. Mutations in Kelch-like 3 (KLHL3) and Cullin 3 (CUL3), components of an E3 ubiquitin ligase complex, were found to cause PHAII.
